Pathway figure: Microarray Analysis in a Cell Death Resistant Glioma Cell Line to Identify Signaling Pathways and Novel Genes Controlling Resistance and Malignancy
Paper: Microarray Analysis in a Cell Death Resistant Glioma Cell Line to Identify Signaling Pathways and Novel Genes Controlling Resistance and Malignancy. Janina Seznec, et al. Cancers (Basel). 2011 Sep;3(3):2827-2843. PMC3759173, F4a
Possible Homo sapiens genes, matched automatically to the figure's text: F8, BGN, CISH, TGFB1, HM13, CPE, CSF2RA, AKT1, AKT2, AKT3, AASDHPPT, LPXN, CTSK, JDP2, SORBS2, ID2, IFI16

Caption: The AKT/TGF-β pathway and subcellular localization of differentially regulated genes connected with this signaling network: Within the AKT/TGF-β signaling pathway a total of 26 genes were differentially expressed in Group 1 (a); whereas 21 genes were shown to be regulated in Group 2 (b). (Green marks indicate upregulation, red marks down-regulation of the respective mRNA in 229R cells.)
